RHEA:28498: mycothiol + formaldehyde = S-(hydroxymethyl)mycothiol

Left side:
- mycothiol: CHEBI:16768; formula C17H30N2O12S, charge 0; SMILES CC(=O)N[C@@H](CS)C(=O)N[C@H]1[C@@H](O[C@@H]2[C@H](O)[C@H](O)[C@@H](O)[C@H](O)[C@H]2O)O[C@H](CO)[C@@H](O)[C@@H]1O
- formaldehyde: CHEBI:16842; formula CH2O, charge 0; SMILES C=O
Right side:
- S-(hydroxymethyl)mycothiol: CHEBI:61586; formula C18H32N2O13S, charge 0; SMILES CC(=O)N[C@@H](CSCO)C(=O)N[C@H]1[C@@H](O[C@@H]2[C@H](O)[C@H](O)[C@@H](O)[C@H](O)[C@H]2O)O[C@H](CO)[C@@H](O)[C@@H]1O
Reaction SMILES (left to right): CC(=O)N[C@@H](CS)C(=O)N[C@H]1[C@@H](O[C@@H]2[C@H](O)[C@H](O)[C@@H](O)[C@H](O)[C@H]2O)O[C@H](CO)[C@@H](O)[C@@H]1O.[H]C([H])=O>>CC(=O)N[C@@H](CSCO)C(=O)N[C@H]1[C@@H](O[C@@H]2[C@H](O)[C@H](O)[C@@H](O)[C@H](O)[C@H]2O)O[C@H](CO)[C@@H](O)[C@@H]1O
Status: approved, chemically balanced.
Cross-references: MetaCyc RXN-6581
Comment: S-hydroxymethylmycothiol is believed to form spontaneously from formaldehyde and mycothiol.

Literature: PMID:12809551
